MIBiG BGC0002917: Inecin L

Organism: Lactobacillus iners  (NCBI taxon 147802)
Biosynthetic class: ribosomal, RiPP (RiPP type Lanthipeptide; precursor peptide ineA, core MEKLNHNAVTSLNEVSDSELDTILGGSRWWQGVLPTVSHECRMNSFQHIFTCC)
Locus: NZ_CP049228.1, positions 1327654-1338559. Evidence linking the locus to the compound: Heterologous expression [doi:10.1128/aem.02123-22]
Annotation: completeness complete, quality questionable, entry retired (validation failed).

Compounds
- Inecin L: also called SRWWQGVLPTVSHECRMNSFQHIFTCC (core peptide); class Linear; bioactivity: antibacterial at 100.0 nanomolar; structure evidence: MS/MS [doi:10.1128/aem.02123-22]

Annotated genes
- ineA: precursor

Operon: ineM, ineA
Operon: ineE, ineG, ineF, ineT

References: doi:10.1128/aem.02123-22